Protein: AHR (aryl hydrocarbon receptor)
Species: Homo sapiens
Database: PhosphoSitePlus regulatory sites
Protein type: DNA-binding; Transcription factor
UniProt: P35869

Modified sites with a known effect (14):
- S12 phosphorylation: SANITYAsRKRRKPV | function: intracellular localization | process: transcription, altered | note: Dephosphorylated AhR enters the nucleus. | PMID 15063792
- S36 phosphorylation: EGIKSNPsKRHRDRL | domain HLH | function: intracellular localization | process: carcinogenesis, induced; apoptosis, inhibited; transcription, altered | PMID 15063792; 35405096
- S68 phosphorylation: INKLDKLsVLRLSVS | domain HLH | function: intracellular localization | PMID 14985336
- Y322 phosphorylation: LCTRGSGyQFIHAAD | domain PAS_3 | function: activity, induced | process: transcription, induced | note: Induce AHR activation | PMID 21703235
- S436 phosphorylation: LRTKNGTsGKDSATT | function: protein degradation; ubiquitination | process: autophagy, induced; transcription, induced | PMID 34198826
- S440 phosphorylation: NGTSGKDsATTSTLS | function: protein degradation; ubiquitination | process: autophagy, induced; transcription, induced | PMID 34198826
- S444 phosphorylation: GKDSATTsTLSKDSL | function: protein degradation; ubiquitination | process: autophagy, induced; transcription, induced | PMID 34198826
- S489 phosphorylation: ENNFFNEsMNECRNW | function: protein conformation; activity, inhibited | process: carcinogenesis, induced; cell motility, induced; transcription, altered; signaling pathway regulation | note: regulates the DIO2-TH signaling pathway | PMID 37988371
- S689 phosphorylation: SQEFPYKsEMDSMPY | function: protein degradation; ubiquitination | process: autophagy, induced; transcription, induced | PMID 34198826
- S693 phosphorylation: PYKSEMDsMPYTQNF | function: protein degradation; ubiquitination | process: autophagy, induced; transcription, induced | PMID 34198826
- T697 phosphorylation: EMDSMPYtQNFISCN | function: protein degradation; ubiquitination | process: autophagy, induced; transcription, induced | PMID 34198826
- S723 phosphorylation: ELDYPMGsFEPSPYP | function: protein degradation; ubiquitination | process: autophagy, induced; transcription, induced | PMID 34198826
- S727 phosphorylation: PMGSFEPsPYPTTSS | function: protein degradation; ubiquitination | process: autophagy, induced; transcription, induced | PMID 34198826
- T731 phosphorylation: FEPSPYPtTSSLEDF | function: protein degradation; ubiquitination | process: autophagy, induced; transcription, induced | PMID 34198826
